Molecular Biology of Barrett’s Adenocarcinoma
Molecular Biology of Barrett’s Adenocarcinoma. Bas P.L. Wijnhoven, et al. Ann Surg. 2001 Mar;233(3):322-337. PMC1421247, F2

Figure 2. p53 and cell cycle regulation. With DNA damage there is upregulation of wild-type p53 protein. This leads to increased transcription of p53-regulated genes (e.g., p21, bax-1, bcl-2), which inhibit the cell cycle. This facilitates DNA repair, or the cell enters the apoptotic pathway. In this way p53 provides genomic stability. Mutations in the p53 gene render the p53 protein inactive, and the damaged DNA is transmitted.
